Tetrahydropteridine (cpd03361) in ModelSEED biochemistry

formula C6H8N4, charge 0, mass 136.0; SMILES c1ncc2c(n1)NCCN2; InChIKey IDAICLIJTRXNER-UHFFFAOYSA-N

Synonyms: 5,6,7,8-Tetrahydropteridine; 5,6,7,8-tetrahydropteridine; 5678-TETRAHYDROPTERIDINE; a 5,6,7,8-tetrahydropteridine; a tetrahydropteridine

KEGG C05650; MetaCyc 5678-TETRAHYDROPTERIDINE; ChEBI 28889; BiGG thptdn

Formed in:
- NADH + H+ + Dihydropteridine => NAD + Tetrahydropteridine (rxn05087, EC 1.5.1.34)
- NADPH + H+ + Dihydropteridine => NADP + Tetrahydropteridine (rxn05088, EC 1.5.1.34)
Consumed in:
- Tetrahydropteridine + NAD-P-OR-NOP <=> H+ + Dihydropteridine + NADH-P-OR-NOP (rxn17245, EC 1.5.1.34)
- O2 + L-Tryptophan + Tetrahydropteridine <=> 5-HTP + a 4a-hydroxytetrahydropteridine (rxn57259)
- O2 + L-Tyrosine + Tetrahydropteridine <=> L-Dopa + a 4a-hydroxytetrahydropteridine (rxn57589)
- O2 + (S)-Mandelate + Tetrahydropteridine <=> (S)-4-Hydroxymandelate + a 4a-hydroxytetrahydropteridine (rxn57648)
- O2 + Tetrahydropteridine + 1-Alkyl-sn-glycerol <=> 1-Hydroxyalkyl-sn-glycerol + a 4a-hydroxytetrahydropteridine (rxn59399)
- O2 + L-Phenylalanine + Tetrahydropteridine <=> 3-Hydroxy-L-phenylalanine + a 4a-hydroxytetrahydropteridine (rxn60275)
- O2 + L-Phenylalanine + Tetrahydropteridine <=> L-Tyrosine + a 4a-hydroxytetrahydropteridine (rxn60661)